Mouse-Pds5a-mutation
Organism: Mus musculus
Type: Gene Ontology causal activity model
Gene products: Pds5a, Pds5b

Activities:
1. activity of Pds5a [mutant phenotype: PMID 19412548]
   is causally upstream of or within step 2 (anterior/posterior pattern specification) [mutant phenotype: PMID 19412548]

2. anterior/posterior pattern specification
   part of: embryonic skeletal system morphogenesis (results in morphogenesis of postcranial axial skeletal system) [PMID 19412548]

3. activity of Pds5a [mutant phenotype: PMID 19412548]
   is causally upstream of or within roof of mouth development [mutant phenotype: PMID 19412548]

4. activity of Pds5a [mutant phenotype: PMID 19412548]
   is causally upstream of or within metanephros development [mutant phenotype: PMID 19412548]

5. activity of Pds5a [mutant phenotype: PMID 19412548]
   is causally upstream of or within heart morphogenesis [mutant phenotype: PMID 19412548]

6. activity of Pds5a [mutant phenotype: PMID 19412548]
   is causally upstream of or within step 7 (neuroblast migration) [mutant phenotype: PMID 19412548]

7. neuroblast migration
   part of: enteric nervous system development [PMID 19412548]
   results in movement of: neural crest derived neuroblast [PMID 19412548]

8. activity of Pds5b [mutant phenotype: PMID 19412548]
   is causally upstream of or within neuroblast migration [mutant phenotype: PMID 19412548]

9. activity of Pds5a [mutant phenotype: PMID 19412548]
   is causally upstream of or within lens development in camera-type eye [mutant phenotype: PMID 19412548]

10. activity of Pds5b [mutant phenotype: PMID 19412548]
   is causally upstream of or within lens development in camera-type eye [mutant phenotype: PMID 19412548]